Type: protein
Organism: Homo sapiens

Curated causal relations that act on it:
- IL21 (Interleukin-21) up-regulates [this protein] by binding.
  Evidence (PMID 16424177; Homo sapiens): Il-21 mediates its biological effects via the il-21r in conjunction with the common receptor gamma-chain that is also shared by members of the il-2 family

Regulated entity: IL21R
Identifier: Q9HBE5
Protein name: Interleukin-21 receptor